HDAC7
Organism: Homo sapiens

Complexes listed under this subunit:
- Q05BX2 x2, HDAC7 [PDB; PDB:8q9q]
- BCL6-HDAC7 complex: BCL6, HDAC7 [CORUM, Compleat; PMID 11929873]
- HDAC7 x3 [PDB; PDB:3c0y, PDB:3c0z, PDB:3zns, PDB:3znr, PDB:3c10]